2 reactions in ModelSEED biochemistry, ordered through shared intermediates.

1. ATP:D-fructose-1-phosphate 6-phosphotransferase (rxn01492): ATP + D-fructose-1-phosphate <=> ADP + H+ + D-fructose-1,6-bisphosphate. EC 2.7.1.56; dG'0 -3.8 +/- 1.5 kcal/mol (dGPredictor)
2. ATP:D-fructose-1-phosphate 6-phosphotransferase (rxn33698): ATP + D-fructose-1-phosphate <=> ADP + H+ + beta-D-Fructose 1,6-bisphosphate. EC 2.7.1.56; dG'0 -3.1 +/- 0.7 kcal/mol (eQuilibrator)

The MetaCyc pathway above is fructose degradation.
Classes: Sugar Degradation; Carbohydrate Degradation; Degradation/Utilization/Assimilation